Organism: Haemophilus influenzae (strain ATCC 51907 / DSM 11121 / KW20 / Rd)

Member: Bifunctional protein GlmU, gene glmU (HI_0642), UniProt P43889, EC 2.7.7.23, 2.3.1.157
  alpha-D-glucosamine 1-phosphate + acetyl-CoA = N-acetyl-alpha-D-glucosamine 1-phosphate + CoA + H(+) [RHEA:13725]
  N-acetyl-alpha-D-glucosamine 1-phosphate + UTP + H(+) = UDP-N-acetyl-alpha-D-glucosamine + diphosphate [RHEA:13509]
  Cofactors: Mg(2+)
  Location: Cytoplasm
  Evidence for the pathway: by sequence model
Member: Lipid-A-disaccharide synthase, gene lpxB (HI_1060), UniProt P45011, EC 2.4.1.182
  a lipid X + a UDP-2-N,3-O-bis[(3R)-3-hydroxyacyl]-alpha-D-glucosamine = a lipid A disaccharide + UDP + H(+) [RHEA:67828]
  Function: Condensation of UDP-2,3-diacylglucosamine and 2,3-diacylglucosamine-1-phosphate to form lipid A disaccharide, a precursor of lipid A, a phosphorylated glycolipid that anchors the lipopolysaccharide to the outer membrane of the cell.
Member: UDP-3-O-acylglucosamine N-acyltransferase, gene lpxD (HI_0915), UniProt P43888, EC 2.3.1.191
  a UDP-3-O-[(3R)-3-hydroxyacyl]-alpha-D-glucosamine + a (3R)-hydroxyacyl-[ACP] = a UDP-2-N,3-O-bis[(3R)-3-hydroxyacyl]-alpha-D-glucosamine + holo-[ACP] + H(+) [RHEA:53836]
  Evidence for the pathway: by sequence model

Pathway: LPS lipid A biosynthesis (bacterial outer membrane biogenesis) in Haemophilus influenzae (strain ATCC 51907 / DSM 11121 / KW20 / Rd).
